SDZ EAA 494
organism not stated, Comparative Toxicogenomics Database, MeSH C065286

Interactions in context:
- SDZ EAA 494 binds to and results in decreased activity of [GRIN2A protein binds to GRIN1 protein] (PMID 14718249)
- SDZ EAA 494 binds to and results in decreased activity of [GRIN2B protein binds to GRIN1 protein] (PMID 14718249)
- SDZ EAA 494 binds to and results in decreased activity of [GRIN2C protein binds to GRIN1 protein] (PMID 14718249)
- SDZ EAA 494 binds to and results in decreased activity of [GRIN2D protein binds to GRIN1 protein] (PMID 14718249)
